RHEA:59632: D-xylobiose + O2 = D-xylobiono-1,5-lactone + H2O2

Left side:
- D-xylobiose [xylobiose]: CHEBI:28309; formula C10H18O9, charge 0; SMILES OC1OC[C@@H](O[C@@H]2OC[C@@H](O)[C@H](O)[C@H]2O)[C@H](O)[C@H]1O
- O2 [dioxygen]: CHEBI:15379; formula O2, charge 0; SMILES O=O
Right side:
- D-xylobiono-1,5-lactone: CHEBI:143156; formula C10H16O9, charge 0; SMILES O=C1OC[C@@H](O[C@@H]2OC[C@@H](O)[C@H](O)[C@H]2O)[C@H](O)[C@H]1O
- H2O2 [hydrogen peroxide]: CHEBI:16240; formula H2O2, charge 0; SMILES OO
Reaction SMILES (left to right): OC1OC[C@@H](O[C@@H]2OC[C@@H](O)[C@H](O)[C@H]2O)[C@H](O)[C@H]1O.O=O>>O=C1OC[C@@H](O[C@@H]2OC[C@@H](O)[C@H](O)[C@H]2O)[C@H](O)[C@H]1O.[H]OO[H]
Status: approved, chemically balanced.

Enzymes curated in Swiss-Prot (1 proteins, 1 organisms):
- Thermothelomyces thermophilus (strain ATCC 42464 / BCRC 31852 / DSM 1799) (Sporotrichum thermophile): xylO, Xylooligosaccharide oxidase (G2QG48; experimental; PMID:27629413)

Literature: PMID:27629413
